Organism: Homo sapiens

Steps (the source gives no order; links and order are inferred where one step's product is used by another):

(1) Complex assembly
alphav/beta3 Integrin + Osteopontin (SPP1) [extracellular region] -> alphaV/beta3 Integrin/Osteopontin
Where:
  alphav/beta3 Integrin = complex of beta3 Integrin (ITGB3), alphaV Integrin (ITGAV)
  alphaV/beta3 Integrin/Osteopontin = complex of Osteopontin (SPP1), beta3 Integrin (ITGB3), alphaV Integrin (ITGAV)
References, PMID: 11600576
Leads to: step 11, step 18, step 15, step 2, step 22

(2)
Rho family GTPase -> Rho Family GTPase-active {active}
Enzyme or catalyst: alphaV/beta3 Integrin/Osteopontin
Where:
  Rho family GTPase = any of RAC1/GDP {inactive, form 1}, RhoA/GDP {inactive}, CDC42/GDP {inactive}
  RAC1/GDP {inactive, form 1} = complex of Rac1, GDP
  RhoA/GDP {inactive} = complex of GDP, RHOA
  CDC42/GDP {inactive} = complex of CDC42, GDP
  Rho Family GTPase-active {active} = any of RhoA/GTP {active}, CDC42/GTP {active}, RAC1/GTP {active, form 1}
  RhoA/GTP {active} = complex of GTP, RHOA
  CDC42/GTP {active} = complex of CDC42, GTP
  RAC1/GTP {active, form 1} = complex of Rac1, GTP
References, PMID: 12730217, 10766830
Leads to: step 10, step 6, step 3

(3)
PIP5K1A -> PIP5K1A {active}
Compartment: plasma membrane
Enzyme or catalyst: Rho Family GTPase-active {active}
Where:
  PIP5K1A (as a complex) = complex of PIP5K1A
  PIP5K1A {active} = complex of PIP5K1A
References, PMID: 15142256, 12529435, 12730217
Leads to: step 4

(4)
ATP + 1-phosphatidyl-1D-myo-inositol 4-phosphate -> PI-4-5-P2 + ADP
Enzyme or catalyst: PIP5K1A {active} [plasma membrane]
Leads to: step 7, step 5

(5) Complex assembly
PI-4-5-P2 + Gelsolin/Actin -> Actin (ACTA1) + Gelsolin/PI-4-5-P2
Where:
  Gelsolin/Actin = complex of gelsolin (GSN), Actin (ACTA1)
  Gelsolin/PI-4-5-P2 = complex of gelsolin (GSN), PI-4-5-P2
References, PMID: 8744948, 10559185

(6)
PI3K {form 2} -> PI3K {active, form 1}
Compartment: plasma membrane
Enzyme or catalyst: Rho Family GTPase-active {active}
Where:
  PI3K {form 2} = complex of P110-alpha (PIK3CA), PIK3R1
  PI3K {active, form 1} = complex of P110-alpha (PIK3CA), PIK3R1
References, PMID: 15142256, 8744948
Leads to: step 7, step 9

(7)
PI-4-5-P2 -> PI-3-4-5-P3 [plasma membrane]
Enzyme or catalyst: PI3K {active, form 1} [plasma membrane]
References, PMID: 8744948
Leads to: step 8

(8) Complex assembly
PI-3-4-5-P3 [plasma membrane] + gelsolin (GSN) -> Gelsolin/PI-3-4-5-P3
Where:
  Gelsolin/PI-3-4-5-P3 = complex of PI-3-4-5-P3, gelsolin (GSN)
References, PMID: 8744948
Leads to: step 9, ruffle organization

(9) Complex assembly
Gelsolin/PI-3-4-5-P3 + PI3K {active, form 1} [plasma membrane] -> Gelsolin/PI-3-4-5-P3/PI3K
Where:
  Gelsolin/PI-3-4-5-P3/PI3K = complex of PI-3-4-5-P3, gelsolin (GSN), P110-alpha (PIK3CA), PIK3R1
References, PMID: 8744948
Leads to: ruffle organization

(10) Complex assembly
CD44 + ROCK2 + Rho Family GTPase-active {active} -> CD44/Rho Family GTPase/ROCK2 [plasma membrane]
Where:
  CD44/Rho Family GTPase/ROCK2 = complex of CD44 {O-phospho-L-serine}, ROCK2 {active, O-phospho-L-threonine, O-phospho-L-serine}, Rho Family GTPase-active {active}
References, PMID: 12730217
Leads to: bone resorption

(11)
Syk -> Syk {active, O4'-phospho-L-tyrosine}
Enzyme or catalyst: alphaV/beta3 Integrin/Osteopontin
References, PMID: 14624447, 11940607
Leads to: step 14, step 12

(12)
Vav3 -> Vav3 {active, O4'-phospho-L-tyrosine}
Enzyme or catalyst: Syk {active, O4'-phospho-L-tyrosine}
References, PMID: 15711558
Leads to: step 13

(13)
RAC1/GDP -> RAC1/GTP {active, form 1}
Enzyme or catalyst: Vav3 {active, O4'-phospho-L-tyrosine}
Where:
  RAC1/GDP = complex of Rac1, GDP
References, PMID: 15711558
Leads to: ruffle organization, endothelial cell migration

(14)
PYK2/p130Cas -> PYK2/p130Cas {active}
Enzyme or catalyst: alphav/beta3 Integrin/Osteopontin/Src | Syk {active, O4'-phospho-L-tyrosine}
Where:
  PYK2/p130Cas = complex of p130CAS (BCAR1), Pyk2 (PTK2B)
  PYK2/p130Cas {active} = complex of Pyk2 (PTK2B) {O4'-phospho-L-tyrosine at 402}, p130CAS (BCAR1) {O4'-phospho-L-tyrosine}
  alphav/beta3 Integrin/Osteopontin/Src = complex of Osteopontin (SPP1), alphaV Integrin (ITGAV), beta3 Integrin/Src
References, PMID: 14624447, 9988732, 9727056
Leads to: bone resorption

(15)
MEKK1 (MAP3K1) -> MEKK1 (MAP3K1) {active, O-phospho-L-threonine at 1400, O-phospho-L-threonine at 1412}
Enzyme or catalyst: alphaV/beta3 Integrin/Osteopontin
References, PMID: 15757900
Leads to: step 16

(16) Transport with reaction
Jnk1 (MAPK8) [cytoplasm] -> Jnk1 (MAPK8) {active, O-phospho-L-threonine at 183, O4'-phospho-L-tyrosine at 185} [nucleus]
Enzyme or catalyst: MEKK1 (MAP3K1) {active, O-phospho-L-threonine at 1400, O-phospho-L-threonine at 1412}
References, PMID: 15757900
Leads to: step 17

(17)
JUN/FOS -> JUN/FOS {active, form 2}
Compartment: nucleus
Enzyme or catalyst: Jnk1 (MAPK8) {active, O-phospho-L-threonine at 183, O4'-phospho-L-tyrosine at 185}
Where:
  JUN/FOS = complex of Jun, Fos
  JUN/FOS {active, form 2} = complex of Jun, Fos
References, PMID: 15757900
Leads to: step 20, step 21

(18) Gene expression
Product: ILK {active}
Activators (+): alphaV/beta3 Integrin/Osteopontin
References, PMID: 16691505, 16474180
Leads to: step 19

(19)
JUN/FOS -> JUN/FOS {active, form 2}
Compartment: nucleus
Enzyme or catalyst: ILK {active}
References, PMID: 16474180
Leads to: step 20, step 21

(20) Gene expression
Product: MMP2
Compartment: extracellular region
Activators (+): JUN/FOS {active, form 2} [nucleus]
References, PMID: 16474180

(21) Gene expression
Product: uPA (PLAU)
Activators (+): JUN/FOS {active, form 2} [nucleus]
References, PMID: 16474180

(22)
NIK (MAP3K14) -> NIK (MAP3K14) {active}
Compartment: cytoplasm
Enzyme or catalyst: alphaV/beta3 Integrin/Osteopontin
References, PMID: 16691505
Leads to: step 23, step 24

(23)
IKK alpha homodimer -> IKK alpha homodimer {active}
Compartment: cytoplasm
Enzyme or catalyst: NIK (MAP3K14) {active}
Where:
  IKK alpha homodimer = complex of 2 IKK alpha (CHUK)
  IKK alpha homodimer {active} = complex of 2 IKK alpha (CHUK) {O-phospho-L-serine at 176, O-phospho-L-serine at 180}
References, PMID: 16691505
Leads to: step 25

(24)
Erk1-2 -> Erk1-2-active (MAPK3) {active}
Enzyme or catalyst: NIK (MAP3K14) {active} [cytoplasm]
Where:
  Erk1-2 = any of Erk1 (MAPK3), Erk2 (MAPK1)
  Erk1-2-active (MAPK3) {active} = any of Erk1 (MAPK3) {active, O-phospho-L-threonine at 201, O4'-phospho-L-tyrosine at 203}, Erk2 (MAPK1) {active, O-phospho-L-threonine at 182, O4'-phospho-L-tyrosine at 184}
References, PMID: 16691505
Leads to: step 25, step 26

(25) Complex assembly
NF kappa B1 p50/RelA/I kappa B alpha {active, form 1} -> I kappa B alpha (NFKBIA) {inactive, ubiquitinylated lysine at 21, ubiquitinylated lysine at 22, O-phospho-L-serine at 32, O-phospho-L-serine at 36} + NF kappa B1 p50/RelA {active, form 4}
Compartment: cytoplasm
Enzyme or catalyst: IKK alpha homodimer {active} | Erk1-2-active (MAPK3) {active}
Where:
  NF kappa B1 p50/RelA/I kappa B alpha {active, form 1} = complex of NF kappa B1 p50 (NFKB1) {inactive, O-phospho-L-serine}, RelA {O-phospho-L-serine at 276, O-phospho-L-serine at 536}, I kappa B alpha (NFKBIA) {O-phospho-L-serine at 32, O-phospho-L-serine at 36}
  NF kappa B1 p50/RelA {active, form 4} = complex of NF kappa B1 p50 (NFKB1) {O-phospho-L-serine}, RelA
References, PMID: 16691505, 16888388

(26) Gene expression
Product: uPA (PLAU)
Activators (+): Erk1-2-active (MAPK3) {active}
References, PMID: 16691505

(27) Gene expression
Product: MMP9
Compartment: extracellular region
References, PMID: 16691505, 16474180, 9585425
Leads to: endothelial cell migration

Participating genes (32): ACTA1, BCAR1, CD44, CDC42, CHUK, FOS, GSN, ILK, ITGAV, ITGB3, JUN, MAP3K1, MAP3K14, MAPK1, MAPK3, MAPK8, MMP2, MMP9, NFKB1, NFKBIA, PIK3CA, PIK3R1, PIP5K1A, PLAU, PTK2B, RAC1, RELA, RHOA, ROCK2, SPP1, SYK, VAV3

Name of the pathway: Osteopontin-mediated events
NCI-Nature Pathway Interaction Database avb3_opn_pathway

Outcomes:
- ruffle organization: activators (+): Gelsolin/PI-3-4-5-P3/PI3K
- ruffle organization: activators (+): Gelsolin/PI-3-4-5-P3
- bone resorption: activators (+): CD44/Rho Family GTPase/ROCK2
- bone resorption: activators (+): PYK2/p130Cas {active}
- endothelial cell migration: activators (+): MMP9